MYB
Type: protein
Organism: Homo sapiens
Identifier: P10242
Protein name: Transcriptional activator Myb

Curated causal relations that act on it:
- CREBBP (Histone lysine acetyltransferase CREBBP) up-regulates the activity of MYB by binding.
  Evidence (PMID 8654374; Chlorocebus aethiops, COS cell; 2): the nuclear co-activator CREB binding protein (CBP). This protein interacts directly with both c-Myb and v-Myb and potentiates Myb-specific transcription
- ARID5B (AT-rich interactive domain-containing protein 5B) increases the expression of MYB by transcriptional regulation (indirect).
  Evidence (PMID 29326336; Homo sapiens): We also observed that ARID5B regulates the expression of four major components of the TAL1 complex (namely, TAL1,GATA3, RUNX1, and MYB) in Jurkat cells. Knockdown of ARID5B resulted in reductions of the H3K27ac signals at those enhancer loci (Supplemental Fig. S6E–H) and down-regulation of all four factors at the mRNA (Fig. 6E) and protein levels (Fig. 6F).
- PML-RARalpha (fusion protein) up-regulates the quantity of MYB by transcriptional regulation.
  Evidence (PMID 30335887; Homo sapiens, promyelocyte): PML/RARa blocks the differentiation and promotes the proliferation of acute promyelocytic leukemia through activating MYB expression by transcriptional and epigenetic regulation mechanisms.
- MAF (Transcription factor Maf) down-regulates MYB by binding.
  Evidence (PMID 9566892; Homo sapiens): Full-length c-maf binds to the c-myb and ets-1. / c-maf inhibits c-myb and ets-1 transcriptional activity.
- NCL (Nucleolin) down-regulates the activity of MYB by binding.
  Evidence (PMID 10660576; Homo sapiens, HEK-293 cell): We identify nucleolin as one of the nuclear polypeptides that interact specifically with the A-Myb and c-Myb. We show that the interaction of nucleolin with Myb is functional because co-transfection of nucleolin down-regulates Myb transcriptional activity.
- CSNK2A1 (Casein kinase II subunit alpha) down-regulates the activity of MYB by phosphorylation at Ser12 (PRHSIYSsDEDDEDF), Ser11 (RPRHSIYsSDEDDED).
  Evidence (PMID 7735324; in vitro): For c-Myb mutational analysis of the CKII phosphorylation sites showed altered steady state DNA binding. Replacing Ser-11/12 by alanine residues resulted in increased DNA binding compared to wt c-Myb or Myb Asp-11/12 as demonstrated by up to 10-fold differences in the dissociation constants.
- ERK1/2 (protein family: MAPK3, MAPK1) down-regulates MYB by phosphorylation at Ser532 (KIKQEVEsPTDKSGN).
  Evidence (PMID 8960373; Homo sapiens, JURKAT cell): Functional analysis of phosphorylation at serine 532 of human c-myb by map kinase. expression of a polypeptide containing the c-myb c-terminal domain stimulated c-myb activity. This effect is reduced upon mapk-dependent phosphorylation of serine 532. Our data suggest that the mapk-dependent state of phosphorylation modifies the cellular function of c-myb by modulating its interaction with a putative inhibitory factor
- Gbeta (protein family: GNB5, GNB3, GNB1, GNB2, GNB4) down-regulates MYB by phosphorylation.
  Evidence (PMID 8798443; Homo sapiens; inferred from 70% family members): Here we describe that human c-myb can be phosphorylated by mitogen-activated protein kinases (mapk's) at serine 532 of the carboxy (c-) terminal regulatory domain in vitro. expression of a constitutively active form of ras together with c-myb in transient transfection experiments had no effect on the transcriptional activity of c-myb, while expression of a polypeptide containing the c-myb c-terminal domain stimulated c-myb activity. This effect is reduced upon mapk-dependent phosphorylation of serine 532.
- HIPK1 (Homeodomain-interacting protein kinase 1) down-regulates the activity of MYB by phosphorylation.
  Evidence (PMID 19646965; Homo sapiens): C-Myb appears to be phosphorylated by HIPK1 in its negative regulatory domain as supported by both in vivo and in vitro data.
- MAPK3 (Mitogen-activated protein kinase 3) down-regulates MYB by phosphorylation at Ser532 (KIKQEVEsPTDKSGN).
  Evidence (PMID 8960373; Homo sapiens, JURKAT cell): Functional analysis of phosphorylation at serine 532 of human c-myb by map kinase. expression of a polypeptide containing the c-myb c-terminal domain stimulated c-myb activity. This effect is reduced upon mapk-dependent phosphorylation of serine 532. Our data suggest that the mapk-dependent state of phosphorylation modifies the cellular function of c-myb by modulating its interaction with a putative inhibitory factor
  Evidence (PMID 8798443; Homo sapiens): Here we describe that human c-myb can be phosphorylated by mitogen-activated protein kinases (mapk's) at serine 532 of the carboxy (c-) terminal regulatory domain in vitro. expression of a constitutively active form of ras together with c-myb in transient transfection experiments had no effect on the transcriptional activity of c-myb, while expression of a polypeptide containing the c-myb c-terminal domain stimulated c-myb activity. This effect is reduced upon mapk-dependent phosphorylation of serine 532.
- NLK (Serine/threonine-protein kinase NLK) down-regulates the activity of MYB by phosphorylation.
  Evidence (PMID 23935942; Homo sapiens): Furthermore, the downregulation of c-Myb by NLK overexpression could be inhibited in cells that had been treated with the 26S proteasome inhibitor MG132 but not in those treated with DMSO ( ). HIPK2 and NLK directly bind to c-Myb, and NLK phosphorylates c-Myb at multiple sites, resulting in its ubiquitination and proteasome-dependent degradation [32].
- SATB1 (DNA-binding protein SATB1) represses the expression of MYB by transcriptional regulation (indirect).
  Evidence (PMID 17343824; Homo sapiens): We found 59 up-regulated and 75 down-regulated genes in the K562-SATB1 cells that were not observed in the K562 cells. Partial genes that have special biological functions are listed in Table 1.
- TWIST1 (Twist-related protein 1) represses the expression of MYB by transcriptional regulation (indirect).
  Evidence (PMID 19051271; Homo sapiens, HGC-27 cell): we performed microarray analysis to compare the gene expression profiles in HGC-27 cells, with or without small interfering RNA (siRNA)-mediated depletion of TWIST. Our results showed that NF1, RAP1A, SRPX, RBL2, PFDN4, ILK, F2R, ERBB3, and MYB were up-regulated, whereas AKR1C2, FOS, GDF15, NR2F1, ATM, and CTPS were down-regulated after TWIST depletion
- TWIST2 (Twist-related protein 2) represses the expression of MYB by transcriptional regulation (indirect).
  Evidence (PMID 19051271; Homo sapiens, HGC-27 cell): we performed microarray analysis to compare the gene expression profiles in HGC-27 cells, with or without small interfering RNA (siRNA)-mediated depletion of TWIST. Our results showed that NF1, RAP1A, SRPX, RBL2, PFDN4, ILK, F2R, ERBB3, and MYB were up-regulated, whereas AKR1C2, FOS, GDF15, NR2F1, ATM, and CTPS were down-regulated after TWIST depletion
- MAPK1 (Mitogen-activated protein kinase 1) acts, with unknown effect, on MYB by phosphorylation at Ser532 (KIKQEVEsPTDKSGN).
  Evidence (PMID 8960373; in vitro): Functional analysis of phosphorylation at serine 532 of human c-Myb by MAP kinase  Expression of a constitutively active form of Ras together with c-Myb in transient transfection experiments had no effect on the transcriptional activity of c-Myb, while expression of a polypeptide containing the c-Myb C-terminal domain stimulated c-Myb activity. This effect is reduced upon MAPK-dependent phosphorylation of serine 532.